FKBP3
Type: protein
Organism: Homo sapiens
Identifier: Q00688
Protein name: Peptidyl-prolyl cis-trans isomerase FKBP3

Curated causal relations that act on it:
SMURF1 (E3 ubiquitin-protein ligase SMURF1) acts, with unknown effect, on FKBP3 by ubiquitination.
  Evidence (PMID 20804422; in vitro): Recombinant proteins were used to profile substrate ubiquitination by the Smurf1 ubiquitin ligase on a global scale using protein microarrays. T Proteins ubiquitinated on the protein microarray were confirmed as potential substrates of the Smurf1 activity using an off chip in vitro ubiquitination assay.